Organism: Glaciecola sp. HTCC2999
Source: RegPrecise 3
Regulator type: Transcription factor
Regulation mode: repressor
Size: 3 genes in 1 operons
Method: comparative genomics reconstruction; positions are relative to the first gene's start codon

Regulated operons:
Operon nrdA-nrdB-yfaE
  Sites: ACACATCATCTAGTGG at -221 (score 4.9); CCACATTATCTTGTGC at -188 (score 5.2)
  nrdA (GHTCC_010100006642): Ribonucleotide reductase of class Ia (aerobic), alpha subunit (EC 1.17.4.1)
  nrdB (GHTCC_010100006637): Ribonucleotide reductase of class Ia (aerobic), beta subunit (EC 1.17.4.1)
  yfaE (GHTCC_010100006632): Ferredoxin

Regulon: NrdR regulon
Biological process: Deoxyribonucleotide biosynthesis
Effector: Deoxyribonucleotides
Regulator family: NrdR
Regulator locus tag: GHTCC_010100009155
Regulog: NrdR - Alteromonadales
